CARHSP1 (Homo sapiens): relations recorded in Comparative Toxicogenomics Database
Pathway Commons computed the links between genes from records about chemicals. Many just mean that two genes share a chemical or a treatment in the cited papers.

CARHSP1 has its expression controlled by NOG [PMID 27188386].
CARHSP1 has its state changed by AQP7 [PMID 11972053, 32406909]; AQP9 [PMID 11972053, 19341753, 32406909]; AS3MT [PMID 28537708, 32406909]; CTSL [PMID 23968587, 32406909]; GSTO1 [PMID 16930657, 32406909]; OGA; PNP [PMID 12928150, 19248796, 32406909]; SLCO1B1 [PMID 16479312, 32406909].
CARHSP1 is affected by (-)-demecolcine [PMID 23649840]; 2,2',4,4'-Tetrabromodiphenyl ether [PMID 31675489]; 2,4,6-tribromophenol [PMID 31675489]; 2,4-dibromophenyl 2,4,6-tribromophenyl ether [PMID 31675489]; 2-palmitoylglycerol [PMID 37199045]; 5-aza-2'-deoxycytidine [PMID 17908484]; Bisphenol B [PMID 34186270]; Enterolactone [PMID 19167446]; FR900359 [PMID 37730182]; Lactic Acid [PMID 30851411]; N(alpha)-methyl-L-tryptophan [PMID 31054353]; Vincristine [PMID 23649840]; acrolein [PMID 32699268]; alpha phellandrene [PMID 25075043]; alpha-pinene [PMID 32699268]; arsenite(3-) [PMID 32406909]; benzo[a]pyrene [PMID 27901495]; bisphenol A [PMID 25912373, 28505145, 31601247, 31675489]; cadmium atom [PMID 35301059]; cadmium dichloride [PMID 24527689]; caffeine [PMID 35688186]; calcitriol [PMID 16002434]; carbamazepine [PMID 25979313]; cisplatin [PMID 27594783]; cobalt dichloride [PMID 19376846].
CARHSP1 is affected by copper(II) sulfate [PMID 19549813]; coumarin [PMID 35688186]; coumestrol [PMID 19167446]; cyclosporin A [PMID 25562108, 27989131]; dexamethasone [PMID 25047013]; dorsomorphin [PMID 27188386]; doxorubicin [PMID 29803840]; enzyme inhibitor [PMID 23301498]; formaldehyde [PMID 27905399]; fulvestrant [PMID 31601247]; hydrogen peroxide [PMID 20044591]; ivermectin [PMID 32959892]; leflunomide [PMID 28988120]; methyl methanesulfonate [PMID 23649840]; methylmercury chloride [PMID 28001369]; nickel atom [PMID 25583101]; ozone [PMID 32699268]; phenylmercury acetate [PMID 26272509, 27188386]; sodium arsenite [PMID 34032870]; sulforaphane [PMID 31838189]; temozolomide [PMID 31758290]; thapsigargin [PMID 22378314]; trichostatin A [PMID 28542535]; tunicamycin [PMID 22378314]; urethane [PMID 28818685].
CARHSP1 is affected by valproic acid [PMID 23179753, 29154799]; volatile organic compound [PMID 32699268].
CARHSP1 is in a complex with G3BP1.